MNXR175214: xanthan lyase

Reaction: Xanthan = 4,6-pyruvoyl-beta-D-mannose + CPD-12982
Not balanced or not checked.
Compounds:
- Xanthan (MNXM1104692; seedM:cpd28348), C70H100O57*2, charge -4, SMILES [*][C@H]1[C@H](O[C@H]2O[C@H](COC(C)=O)[C@@H](O)[C@H](O)[C@@H]2O[C@@H]2O[C@H](C(=O)[O-])[C@@H](O[C@@H]3O[C@@H]4COC(C)(C(=O)[O-])O[C@H]4[C@H](O)[C@@H]3O)[C@H](O)[C@H]2O)[C@@H](O)[C@H](O[C@H]2[C@H](O)[C@@H](O)[C@@H](O[C@H]3[C@H](O[C@H]4O[C@H](COC(C)=O)[C@@H](O)[C@H](O)[C@@H]4O[C@@H]4O[C@H](C(=O)[O-])[C@@H](O[C@@H]5O[C@@H]6COC(C)(C(=O)[O-])O[C@H]6[C@H](O)[C@@H]5O)[C@H](O)[C@H]4O)[C@@H](O)[C@H](O[C@H]4[C@H](O)[C@@H](O)[C@@H]([*])O[C@@H]4CO)O[C@@H]3CO)O[C@@H]2CO)O[C@@H]1CO
- 4,6-pyruvoyl-beta-D-mannose (MNXM21427; metacycM:CPD-12983), C9H13O8, charge -1, SMILES CC1(C(=O)[O-])OC[C@H]2O[C@@H](O)[C@@H](O)[C@@H](O)[C@@H]2O1
- CPD-12982 (MNXM507016; seedM:cpd23674), C6H6O6*, charge -1, SMILES [*]O[C@H]1OC(C(=O)[O-])=C[C@H](O)[C@H]1O
EC numbers: 4.2.2.12 (xanthan lyase)

The same reaction in each source database:
- ModelSEED rxn18940 (xanthan lyase; 4.2.2.12-RXN.c): Xanthan = CPD-12982 + beta-D-Man-4,6-pyruvate
